LINC00642 (Homo sapiens): relations recorded in Comparative Toxicogenomics Database

LINC00642 is affected by methylmercury chloride [PMID 28001369].